IGLV1-51: pathway-derived functional interactions
Reactome functional interaction network. Organism: Homo sapiens.

- IGLV1-51 acts on [catalysis, same complex, shared input] VAV2, VAV3.
- IGLV1-51 acts on [catalysis] C2, C4A, C4B, GAB2, GRAP2, ITK, LAT, LAT2, LCP2, PRKCQ, RAC1, SHC1, TEC.
- IGLV1-51 acts on and is acted on by [activation, catalysis, same complex, shared input] C1QA, C1QB, C1QC.
- IGLV1-51 acts on and is acted on by [catalysis, same complex, shared input] BLNK, BTK, CD247, CD3G, CD79A, CD79B, FCGR1A, FCGR2A, FCGR3A, GRB2, IGHD, IGHG1, IGHG2, IGHG3, IGHG4, IGHM, IGHV, IGHV1-2, IGHV1-46, IGHV1-69, IGHV2-5, IGHV2-70, IGHV3-11, IGHV3-13, IGHV3-23, IGHV3-30, IGHV3-33, IGHV3-48, IGHV3-53, IGHV3-7, IGHV3-9, IGHV4-34, IGHV4-39, IGHV4-59, IGHV7-81, IGLC1, IGLC2, IGLC3, IGLC6, IGLC7, NCK1, PLCG1, PLCG2, SH3KBP1, SOS1, VAV1.
- IGLV1-51 acts on and is acted on by [catalysis, shared input] IGKC, IGKV1-12, IGKV1-16, IGKV1-17, IGKV1-33, IGKV1-39, IGKV1-5, IGKV1D-12, IGKV1D-16, IGKV2-29, IGKV2-30, IGKV2D-28, IGKV2D-30, IGKV2D-40, IGKV3-11, IGKV3-15, IGKV3-20, IGKV3D-20, IGKV4-1, IGKV5-2, IGLV, IGLV1-40, IGLV1-44, IGLV1-47, IGLV2-11, IGLV2-14, IGLV2-23, IGLV2-8, IGLV3-1, IGLV3-19, IGLV3-21, IGLV3-25, IGLV3-27, IGLV6-57, IGLV7-43, V1-11, V1-13, V1-16, V1-20, V1-3, V1-5, V1-7, V1-9, V2-11, V2-15, V2-17, V2-19, V2-8, V3-2, V3-3, V3-4, V4-1, V4-2, V4-6, V5-1, V5-4, V5-6.
- IGLV1-51 inhibits (-) and is acted on by [catalysis, inhibition, same complex] LYN.
- IGLV1-51 inhibits (-) and is acted on by [catalysis, inhibition] BLK, FYN.
- IGLV1-51 is acted on by [activation] CRP.
- IGLV1-51 is acted on by [catalysis, inhibition, same complex, shared input] SYK.
- IGLV1-51 is acted on by [catalysis] FGR, HCK, SRC, YES1.
- IGLV1-51 is functionally linked, without direction, to [same complex, same reaction, shared input] CD22, PTPN6.
- IGLV1-51 is functionally linked, without direction, to [same complex, shared input] CRK, DOCK1, ELMO1, ELMO2, FCAMR, FCER1A, FCER1G, FCGR2B, MS4A2, PIK3CA, PIK3CB, PIK3R1, PIK3R2, SERPING1.
- IGLV1-51 is functionally linked, without direction, to [same complex] AMBP, C1R, C1S, IGHA1, IGHA2, IGHE, JCHAIN.
- IGLV1-51 is functionally linked, without direction, to [shared input] ACTR2, ACTR3, ARPC1A, ARPC1B, ARPC2, ARPC3, ARPC4, ARPC5, MYH2, MYO1C.